Enzyme: Transferred to 4.2.3.16
EC 4.1.99.10
Class: Lyases > Carbon-carbon lyases > Other carbon-carbon lyases

[Comment]
* Transferred entry: (-)-(4S)-limonene synthase. Now EC 4.2.3.16, (4S)-limonene synthase

[History]
* EC 4.1.99.10 created 2000, deleted 2000
